Organism: Homo sapiens
Source: UbiBrowser, known E3 ligase substrates

Substrates (1):
- TRAF6 (TNF receptor associated factor 6): PMID 19825828

E3 family: UBOX
E3 ubiquitin ligase: TRAF3IP2 (TRAF3 interacting protein 2)
